Inner membrane protein YigG (yigG, b3818, UniProt P27843)

Organism: Escherichia coli K-12 MG1655
General function: integral component of plasma membrane

Gene Ontology:
Function: integral component of plasma membrane